Wnt pathway: an important control mechanism in bone’s response to mechanical loading
The Wnt pathway: an important control mechanism in bone’s response to mechanical loading. Roy B. Choi, et al. Bone. ;153:116087-116087. PMC8478810, F4

[Left] Wnt ligands generate a trimeric complex consisting of Wnt, Lrp5, and Frizzledd (Fzd). [Middle] Activation of the complex induces the transmembrane ubiquitin ligases Znrf3 and Rnf43 to bind to the receptor complex and induce endocytosis, thereby limiting the strength of the Wnt signal. [Right] The presence or R-spondins (e.g., Rspo1) and its co-receptor Lgr4/5/6 induces a complex with Znrf3/Rnf43, sequestering Znrf3/Rnf43 away from the Lrp5/Fzd complex and consequently promoting the strength of the Wnt signal.

Automatic matches of the figure's words to Homo sapiens gene names (unchecked): LRP5, RNF43, ZNRF3, LGR4, LGR5, LGR6, RSPO1
